Slc25a40 (MGI:MGI:2442486)
Organism: Mus musculus
Type: Gene Ontology causal activity model

Other statements:
- Slc25a40 (located in mitochondrion) [PMID 18614015]